One subsystem of iJB785, a genome-scale metabolic model of Synechococcus elongatus PCC 7942: 11 reactions and 7 genes.

1. Biomass: pigments and xanthophylls
   0.1707 Caloxanthin + 0.1138 Beta-Carotene + 0.5691 Chlorophyll a + 0.5691 Heptadecane + 0.0569 Nostoxanthin + 0.0524 (3Z)-Phycocyanobilin + 0.2276 Zeaxanthin => Pigment component of biomass  (cytosol)

2. Biomass objective function
   30 ATP + 0.0977 Biomass metabolite: glycogen and carbohydrates + 0.00119 Biomass metabolite: cofactors and ions + 0.0795 Cell wall component of biomass + 0.0073 DNA component of biomass + 0.159 Lipid component of biomass + 0.0197 Pigment component of biomass + 0.5112 Protein component of biomass + 0.1136 RNA component of biomass + 30 H2O => 30 ADP + 30 H+ + 30 Phosphate  (cytosol)

3. ATP maintenance requirement, EC 3.6.1.5, 3.6.3.34, 3.6.3.20, 3.6.3.53, 3.6.3.8, 3.6.3.32, 3.6.4.12, 3.6.3.48, 3.6.3.40, 3.6.3.9, 3.6.3.23, 3.6.3.22, 3.6.3.54, 3.6.3.1, 3.6.1.8, 3.6.3.29, 3.6.3.17, 3.6.3.50, 3.6.3.39, 3.6.3.19, 3.6.3.4, 3.6.3.35, 3.6.3.16, 3.6.4.4, 3.6.3.37, 3.6.4.8, 3.6.3.31, 3.6.3.6, 3.6.4.5, 3.6.3.52, 3.6.3.2, 3.6.3.14, 3.6.3.51, 3.6.3.25, 3.6.3.38, 3.6.3.33, 3.6.3.43, 3.6.4.10, 3.6.4.13, 3.6.3.3, 3.6.3.10, 3.6.3.24, 3.6.3.44, 3.6.3.15, 3.6.3.5, 3.6.1.3, 3.6.1.15, 3.6.4.2, 3.6.4.3, 3.6.3.42, 3.6.3.11, 3.6.3.28, 3.6.3.30, 3.6.4.1, 3.6.4.11, 3.6.3.47, 3.6.4.6, 3.6.3.36, 3.6.3.21, 3.6.3.12, 3.6.3.18, 3.6.3.26, 3.6.3.27, 3.6.3.7, 3.6.4.9, 3.6.4.7, 3.6.3.46, 3.6.3.41, 3.6.3.49
   ATP + H2O => ADP + H+ + Phosphate  (cytosol)

4. Biomass: DNA
   0.7237 DATP + 0.89986 DCTP + 0.89986 DGTP + 0.7237 DTTP => DNA component of biomass + 3.24711 Diphosphate  (cytosol)
   Genes: SYNPCC7942_RS00985 and SYNPCC7942_RS02900 and SYNPCC7942_RS11170 and SYNPCC7942_RS00005 and SYNPCC7942_RS02065 and SYNPCC7942_RS00475 and SYNPCC7942_RS04690

5. Biomass: Cell wall (LPS and peptidoglycan)
   0.694139 O-antigen bound to core oligosaccharide lipid A (Synechococcus elongatus 7942) [extracellular space] + 0.192214 Three linked disacharide pentapeptide murein units (uncrosslinked, middle of chain) [periplasm] => Cell wall component of biomass [cytosol]

6. BioLip
   0.0633255 Digalactosyl-diacylglycerol(16:1(9Z)/16:0) + 0.0403901 Digalactosyl-diacylglycerol(n-C16 1) + 0.0439608 Digalactosyl-diacylglycerol(18:1(9Z)/16:0) + 0.0210255 Digalactosyldiacylglycerol (1-(9Z)-octadecenoyl,2-(9Z)-hexadecenoyl, 18:1(9Z)/16:1(9Z)) + 0.267318 1,2-Diacyl-3-O-galactosyl-sn-glycerol(16:1(9Z)/16:0) + 0.199232 1,2-Diacyl-3-beta-D-galactosyl-sn-glycerol (n-C16 1) + 0.172071 Monogalactosyldiacylglycerol (1-(9Z)-octadecenoyl,2-hexadecanoyl, 18:1(9Z)/16:0) + 0.103985 Monogalactosyldiacylglycerol (1-(9Z)-octadecenoyl,2-(9Z)-hexadecenoyl, 18:1(9Z)/16:1(9Z)) + 0.272623 Phosphatidylglycerol (1-(9Z)-octadecenoyl,2-hexadecanoyl, 18:1(9Z)/16:0) + 0.0721136 Sulfoquinovosyldiacylglycerol (n-C16 0) + 0.0482903 Sulfoquinovosyl diacylglycerol(16:1(9Z)/16:0) => Lipid component of biomass  (cytosol)

7. Biomass: protein
   0.7662 L-Alanyl-tRNA(Ala) + 0.4548 L-Arginyl-tRNA(Arg) + 0.3658 L-Asparaginyl-tRNA(Asn) + 0.4539 L-Aspartyl-tRNA(Asp) + 9.0199 ATP + 0.0899 L-Cysteinyl-tRNA(Cys) + 0.502 L-Glutaminyl-tRNA(Gln) + 0.5465 L-Glutamyl-tRNA(Glu) + 0.6663 Glycyl-tRNA(Gly) + 18.0398 GTP + 27.0597 H2O + 0.1679 L-Histidyl-tRNA(His) + 0.5665 L-Isoleucyl-tRNA(Ile) + 1.0294 L-Leucyl-tRNA(Leu) + 0.3777 L-Lysine-tRNA (Lys) + 0.177 L-Methionyl-tRNA (Met) + 0.3622 L-Phenylalanyl-tRNA(Phe) + 0.463 L-Prolyl-tRNA(Pro) + 0.5238 L-Seryl-tRNA(Ser) + 0.4957 L-Threonyl-tRNA(Thr) + 0.1398 L-Tryptophanyl-tRNA(Trp) + 0.2633 L-Tyrosyl-tRNA(Tyr) + 0.6082 L-Valyl-tRNA(Val) => 9.0199 ADP + Protein component of biomass + 18.0398 GDP + 36.0797 H+ + 27.0597 Phosphate + 0.7662 TRNA(Ala) + 0.4548 TRNA(Arg) + 0.3658 TRNA Asn C10H17O10PR2 + 0.4539 TRNA(Asp) + 0.0899 TRNA(Cys) + 0.502 TRNA(Gln) + 0.5465 TRNA (Glu) + 0.6663 TRNA(Gly) + 0.1679 TRNA(His) + 0.5665 TRNA(Ile) + 1.0294 TRNA(Leu) + 0.3777 TRNA(Lys) + 0.177 TRNA(Met) + 0.3622 TRNA(Phe) + 0.463 TRNA(Pro) + 0.5238 TRNA(Ser) + 0.4957 TRNA(Thr) + 0.1398 TRNA(Trp) + 0.2633 TRNA(Tyr) + 0.6082 TRNA(Val)  (cytosol)

8. Biomass: RNA
   0.69466 ATP + 0.86375 CTP + 0.86375 GTP + 0.69466 UTP => RNA component of biomass + 3.11683 Diphosphate  (cytosol)

9. Biomass: carbohydrates (storage and misc.)
   4.382 1,4-alpha-D-glucan + 0.8764 Glycogen C6H10O5 => Biomass metabolite: glycogen and carbohydrates  (cytosol)

10. Modeling: Non-growth associated maintenance
   O2 [cytosol] + 2 Plastoquinol [thylakoid membrane] => 2 H2O [cytosol] + 2 Plastoquinone [thylakoid membrane]

11. Biomass: cofactor pool
   0.0213 5-Methyltetrahydrofolate [cytosol] + 0.0043 Adenosylcobalamin [cytosol] + 0.022 Biotinyl 5 AMP [cytosol] + 0.016 CoA [cytosol] + 0.0214 FAD [cytosol] + 0.6518 Fe2+ [cytosol] + 0.6518 Iron (Fe3+) [cytosol] + 1.5013 1-O-(L-erythro-biopterin-2-yl)-a-glucose [cytosol] + 0.0213 Heme O C49H56FeN4O5 [cytosol] + 0.0013 Potassium [cytosol] + 0.022 Lipoate (protein bound) [cytosol] + 0.0214 5,10-Methylenetetrahydrofolate [cytosol] + 0.0001 Sodium [cytosol] + 0.1708 NAD+ [cytosol] + 0.0043 NADH [cytosol] + 0.0107 NADP+ [cytosol] + 0.032 NADPH [cytosol] + 0.0169 Phylloquinone [cytosol] + 0.015 Plastoquinone [thylakoid membrane] + 0.0344 Putrescine [cytosol] + 0.022 Pyridoxal 5'-phosphate [cytosol] + 0.0213 Siroheme [cytosol] + 0.0736 Spermidine [cytosol] + 0.0214 5,6,7,8-Tetrahydrofolate [cytosol] + 0.0213 Thiamine diphosphate [cytosol] + 0.0096 Undecaprenyl diphosphate [cytosol] => Biomass metabolite: cofactors and ions [cytosol]

Genes: SYNPCC7942_RS00985, SYNPCC7942_RS02900, SYNPCC7942_RS11170, SYNPCC7942_RS00005, SYNPCC7942_RS02065, SYNPCC7942_RS00475, SYNPCC7942_RS04690

Subsystem: Biomass and maintenance functions